Ligand: fadrozole
Type: synthetic organic, approved drug

Targets:
- CYP11B1 [CYP11B1] (inhibitor, inhibition, non-selective; pKi 8.7; human; PMID 19622340)
- CYP11B2 [CYP11B2] (inhibitor, inhibition, non-selective; pKi 9.1; human; PMID 19622340)
- CYP19A1 [CYP19A1] (inhibitor, inhibition, non-selective; pIC50 8.4; human; PMID 1825337)